DGD1 (Digalactosyldiacylglycerol synthase 1, chloroplastic, Q9S7D1), Arabidopsis thaliana
============================================================

Lipid metabolism enzyme curated in SwissLipids (SLP:000001451). Curated reactions: 1.

1. 1,2-diacyl-3-beta-D-galactosyl-sn-glycerol + UDP-alpha-D-galactose => UDP + H+ + 1,2-diacyl-3-O-[alpha-D-galactosyl-(1->6)-beta-D-galactosyl]-sn-glycerol (RHEA:10521)